Relations of Homo sapiens TKT in HumanCyc, through Pathway Commons
The pairs below are inferred automatically from reactions and complexes. Any citations are for those, not for the pair itself.

TKT catalyses a step that follows the step catalysed by NUDT5 [PMID 8419340, 10567213, 10722730, 12717453, 27257257]; PGM2 [PMID 8419340, 17804405]; XYLB [PMID 8419340, 9357955, 23179721].
TKT catalyses a step that precedes the step catalysed by ALDOA [PMID 2649152, 8419340]; ALDOB [PMID 2469152, 6765112, 8419340, 12626877]; ALDOC [PMID 4982047, 6765112, 8419340, 12626877]; GAPDH [PMID 183598, 2793178, 3170585, 7144574, 8419340, 9357955 and 3 more]; GAPDHS [PMID 183598, 2793178, 3170585, 7144574, 8419340, 9357955 and 4 more]; GFPT1 [PMID 1460020, 8419340, 9357955, 10198162, 11842094, 21310273]; GFPT2 [PMID 1460020, 8419340, 9357955, 10198162, 11842094, 21310273]; GNPDA1 [PMID 8419340]; GNPDA2 [PMID 8419340]; GPI [PMID 819039, 2241164, 7989588, 8419340, 8530082, 9357955 and 3 more]; MPI [PMID 3080572, 8307007, 8419340, 9357955, 9525984, 9585601 and 3 more]; PFKFB1 [PMID 2837207, 3052289, 7574501, 8419340, 9357955, 9464277 and 3 more]; PFKFB2 [PMID 2837207, 3052289, 7574501, 8419340, 9357955, 9464277 and 3 more]; PFKFB3 [PMID 2837207, 3052289, 7574501, 8419340, 9357955, 9464277 and 3 more]; PFKFB4 [PMID 2837207, 3052289, 7574501, 8419340, 8830046, 9357955 and 3 more]; PFKL [PMID 2960695, 6444721, 6451249, 7825568, 8117307, 8419340 and 2 more]; PFKM [PMID 2960695, 4241008, 6444721, 6451249, 7825568, 8117307 and 2 more]; PFKP [PMID 2960695, 4241008, 6444721, 6451249, 7825568, 8117307 and 2 more]; TPI1 [PMID 999838, 6434534, 8419340, 8571957, 9357955, 16511037].